RNA MODOMICS and heterogeneity of tumors
Significant epitranscriptomes in heterogeneous cancer. Masamitsu Konno, et al. Cancer Sci. 2019 Aug;110(8):2318-2327. PMC6676114, Figure 6

RNA MODOMICS and heterogeneity of tumors. In response to the upstream signals, including epidermal growth factors, one‐carbon metabolism serves a critical role in mitochondrial biogenesis through methylenetetrahydrofolate dehydrogenase (Mthfd) and serine hydroxymethyltransferase 2 (Shmt). Polyamine flows including metabolites, ornithine, spermidine, and spermine regulate the methylation reaction. The mitochondrial metabolites control α‐ketoglutarate/2‐oxoglutarate dioxygenase (Alkbh) and iron (II)‐dependent dioxygenase, histone lysine demethylase (KDM), and ten‐eleven translocation methylcytosine dioxygenase 1 (TET), which catalyzes the conversion of the modified DNA base 5‐methylcytosine to 5‐hydroxymethylcytosine, prolyl hydroxylase domain enzymes, an enzyme involved in the hypoxia‐inducible factor (HIF) signaling pathways. ALKBH5 demethylates specifically by oxidative demethylation m6A RNA, the most prevalent internal modification of mRNA in higher eukaryotes. m6A is involved in the RNA splicing by heterogeneous nuclear ribonucleoproteins (hnRNP) that are known as splicing factors. YT521‐B homology 6‐methyladenosine RNA binding protein 1 (YTHDF1) recognizes m6A and binds the mRNA's 3′UTR. YHTDF1 recruits the eIF4 family and induces protein translation, which is regulated by the Akt‐mTORC1 pathway. m6A markings are also involved in the P‐body decay by YTHDF2. These mechanisms are altered in tumors to various levels and contribute to the heterogeneity of tumors. ALKBH5, α‐ketoglutarate‐dependent dioxygenase ALKB homolog 5; CAP, RNA 5'‐CAP; CSC, cancer stem cell; EGFR, epidermal growth factor receptor; EMT, epithelial‐mesenchymal transition; ODC, ornithine decarboxylase; ORN, ornithine; PHD, plant homeodomain; PKM, pyruvate kinase; PUT, putrescine; SAM, S‐adenosylmethionine; SPD, spermidine; SPM, spermine

Text mining of the figure suggests these Homo sapiens genes: EGFR, MYC, YTHDF2, BCL2, EIF4E, YTHDF1
